demethylspheroidene O-methyltransferase
Rhea reaction RHEA:30903

Enzyme classification: EC 2.1.1.210, demethylspheroidene O-methyltransferase
Equation: demethylspheroidene + S-adenosyl-L-methionine = spheroidene + S-adenosyl-L-homocysteine + H(+)
Left side:
- demethylspheroidene: CHEBI:62505; formula C40H58O, charge 0; SMILES CC(C)=CCC/C(C)=C/CC/C(C)=C/C=C/C(C)=C/C=C/C=C(C)/C=C/C=C(C)/C=C/C=C(C)/C=C/CC(C)(C)O
- S-adenosyl-L-methionine [S-adenosyl-L-methionine zwitterion]: CHEBI:59789; formula C15H23N6O5S, charge 1; SMILES C[S+](CC[C@H]([NH3+])C(=O)[O-])C[C@H]1O[C@@H](n2cnc3c(N)ncnc32)[C@H](O)[C@@H]1O
Right side:
- spheroidene: CHEBI:35330; formula C41H60O, charge 0; SMILES COC(C)(C)C/C=C/C(C)=C/C=C/C(C)=C/C=C/C(C)=C/C=C/C=C(C)/C=C/C=C(\C)CC/C=C(\C)CCC=C(C)C
- S-adenosyl-L-homocysteine [S-adenosyl-L-homocysteine zwitterion]: CHEBI:57856; formula C14H20N6O5S, charge 0; SMILES Nc1ncnc2c1ncn2[C@@H]1O[C@H](CSCC[C@H]([NH3+])C(=O)[O-])[C@@H](O)[C@H]1O
- H(+) [hydron]: CHEBI:15378; formula H, charge 1; SMILES [H+]
Reaction SMILES (left to right): CC(C)=CCC/C(C)=C/CC/C(C)=C/C=C/C(C)=C/C=C/C=C(C)/C=C/C=C(C)/C=C/C=C(C)/C=C/CC(C)(C)O.C[S+](CC[C@H]([NH3+])C(=O)[O-])C[C@H]1O[C@@H](N2C=NC3=C2N=CN=C3N)[C@H](O)[C@@H]1O>>COC(C)(C)C/C=C/C(C)=C/C=C/C(C)=C/C=C/C(C)=C/C=C/C=C(C)/C=C/C=C(\C)CC/C=C(\C)CCC=C(C)C.NC1=NC=NC2=C1N=CN2[C@@H]1O[C@H](CSCC[C@H]([NH3+])C(=O)[O-])[C@@H](O)[C@H]1O.[H+]
Status: approved, chemically balanced.
Gene Ontology function: GO:0043803 hydroxyneurosporene-O-methyltransferase activity
Cross-references: MetaCyc RXN-10669; KEGG R07535

Enzymes curated in Swiss-Prot (3 proteins, 3 organisms):
- Rhodobacter capsulatus (strain ATCC BAA-309 / NBRC 16581 / SB1003): crtF, Demethylspheroidene O-methyltransferase (D5AP78; experimental; PMID:12770713)
- Cereibacter sphaeroides (strain ATCC 17023 / DSM 158 / JCM 6121 / CCUG 31486 / LMG 2827 / NBRC 12203 / NCIMB 8253 / ATH 2.4.1.) (Rhodobacter sphaeroides): crtF, Demethylspheroidene O-methyltransferase (P54906)
- Rhodobacter capsulatus (Rhodopseudomonas capsulata): crtF, Demethylspheroidene O-methyltransferase (P0CY89)

Literature: PMID:12664193, PMID:12770713, PMID:7358679
